MNXR120204: reaction in the MetaNetX namespace

Reaction: diphosphate (MNXM11) + malonamoyl-CoA (MNXM6324) + AMP (MNXM728294) = malonamic acid (MNXM149105) + 3 H(+) (MNXM1) + ATP (MNXM3) + CoA (MNXM727276)
Mass and charge balanced.
Compounds:
- diphosphate (MNXM11; chebi:33019), HO7P2, charge -3, SMILES [H]OP(=O)([O-])OP(=O)([O-])[O-]
- malonamoyl-CoA (MNXM6324; chebi:28334), C24H39N8O18P3S, charge 0, SMILES CC(C)(COP(=O)(O)OP(=O)(O)OC[C@H]1O[C@@H](N2C=NC3=C2N=CN=C3N)[C@H](O)[C@@H]1OP(=O)(O)O)[C@@H](O)C(=O)NCCC(=O)NCCSC(=O)CC(N)=O
- AMP (MNXM728294; chebi:456215), C10H12N5O7P, charge -2, SMILES NC1=NC=NC2=C1N=CN2[C@@H]1O[C@H](COP(=O)([O-])[O-])[C@@H](O)[C@H]1O
- malonamic acid (MNXM149105; chebi:43991), C3H5NO3, charge 0, SMILES NC(=O)CC(=O)O
- H(+) (MNXM1; mnx:PROTON), H, charge 1, SMILES [H+]
- ATP (MNXM3; chebi:30616), C10H12N5O13P3, charge -4, SMILES NC1=NC=NC2=C1N=CN2[C@@H]1O[C@H](COP(=O)([O-])OP(=O)([O-])OP(=O)([O-])[O-])[C@@H](O)[C@H]1O
- CoA (MNXM727276; chebi:57287), C21H32N7O16P3S, charge -4, SMILES CC(C)(COP(=O)([O-])OP(=O)([O-])OC[C@H]1O[C@@H](N2C=NC3=C2N=CN=C3N)[C@H](O)[C@@H]1OP(=O)([O-])[O-])[C@@H](O)C(=O)NCCC(=O)NCCS
EC numbers: 6.2.1

The same reaction in each source database:
- MetaCyc RXN-16576: malonamate + ATP + coenzyme A => malonamoyl-CoA + AMP + diphosphate
- ModelSEED rxn46778: ATP + CoA + 3-amino-3-oxopropanoate = PPi + AMP + H+ + Malonamoyl-CoA
